MNXR148638: UDP-GlcNAc:lysosomal enzyme N-acetylglucosamine-1-phosphotransferase

Reaction: UDP-N-acetyl-alpha-D-glucosamine (MNXM1104529) + Lysosomal-enzyme D-mannose (MNXM93557) = UMP (MNXM1104823) + an alpha-D-GlcNAc-(phospho)-6-alpha-D-Man-(1->2)-alpha-D-Man-(1->2)-alpha-D-Man-(1->3)-[alpha-D-Man-(1->2)-alpha-D-Man-(1->3)-[alpha-D-Man-(1->6)]-alpha-D-Man-(1->6)]-beta-D-Man-(1->4)-beta-D-GlcNAc-(1->4)-alpha-D-GlcNAc-L-asparaginyl-[lysosomal protein] (MNXM737821)
Not balanced or not checked.
EC numbers: 2.7.8.17 (UDP-N-acetylglucosamine--lysosomal-enzyme N-acetylglucosaminephosphotransferase)

The same reaction in each source database:
- MetaCyc 2.7.8.17-RXN: UDP-N-acetyl-alpha-D-glucosamine + an alpha-D-Man-(1->2)-alpha-D-Man-(1->2)-alpha-D-Man-(1->3)-[alpha-D-Man-(1->2)-alpha-D-Man-(1->3)-[alpha-D-Man-(1->6)]-alpha-D-Man-(1->6)]-beta-D-Man-(1->4)-beta-D-GlcNAc-(1->4)-alpha-D-GlcNAc-L-asparaginyl-[lysosomal protein] => an alpha-D-GlcNAc-(phospho)-6-alpha-D-Man-(1->2)-alpha-D-Man-(1->2)-alpha-D-Man-(1->3)-[alpha-D-Man-(1->2)-alpha-D-Man-(1->3)-[alpha-D-Man-(1->6)]-alpha-D-Man-(1->6)]-beta-D-Man-(1->4)-beta-D-GlcNAc-(1->4)-alpha-D-GlcNAc-L-asparaginyl-[lysosomal protein] + UMP + H+
- ModelSEED rxn17720 (UDP-GlcNAc:lysosomal enzyme N-acetylglucosamine-1-phosphotransferase; 2.7.8.17-RXN.c; N-acetylglucosaminyl phosphotransferase; N-acetylglucosaminylphosphotransferase; UDP-GlcNAc:glycoprotein N-acetylglucosamine-1-phosphotransferase; UDP-N-acetyl-D-glucosamine:lysosomal-enzyme N-acetylglucosaminephosphotransferase; UDP-N-acetylglucosamine-lysosomal-enzyme N-acetylglucosaminephosphotransferase; UDP-N-acetylglucosamine:glycoprotein N-acetylglucosamine-1-phosphotransferase; UDP-N-acetylglucosamine:glycoprotein N-acetylglucosaminyl-1-phosphotransferase; UDP-N-acetylglucosamine:lysosomal enzyme N-acetylglucosamine-1-phosphotransferase; UDP-acetylglucosamine:lysosomal enzyme N-acetylglucosamine-1-phosphotransferase; lysosomal enzyme precursor acetylglucosamine-1-phosphotransferase; uridine diphosphoacetylglucosamine-glycoprotein acetylglucosamine-1-phosphotransferase; uridine diphosphoacetylglucosamine-lysosomal enzyme precursor acetylglucosamine-1-phosphotransferase): UDP-N-acetylglucosamine + LYSOSOMAL-ENZYME-D-MANNOSE = H+ + UMP + LYSOSOMAL-ENZYME-N-ETCETERA-MANNOSE
